MNXR138457: Glycerol-3-phosphate: acyl-coa acyltransferase (18:1(11Z))

Reaction: sn-glycerol 3-phosphate + (11Z)-octadecenoyl-coa = CoA + 1-(11E-octadecenoyl)-sn-glycero-3-phosphate
Not balanced or not checked.
Compounds:
- sn-glycerol 3-phosphate (MNXM66; chebi:57597), C3H7O6P, charge -2, SMILES O=P([O-])([O-])OC[C@H](O)CO
- (11Z)-octadecenoyl-coa (MNXM728523; biggM:ocdcecoa)
- CoA (MNXM727276; chebi:57287), C21H32N7O16P3S, charge -4, SMILES CC(C)(COP(=O)([O-])OP(=O)([O-])OC[C@H]1O[C@@H](N2C=NC3=C2N=CN=C3N)[C@H](O)[C@@H]1OP(=O)([O-])[O-])[C@@H](O)C(=O)NCCC(=O)NCCS
- 1-(11E-octadecenoyl)-sn-glycero-3-phosphate (MNXM732145; slm:000020617), C21H39O7P, charge -2, SMILES CCCCCC/C=C/CCCCCCCCCC(=O)OC[C@@H](O)COP(=O)([O-])[O-]

The same reaction in each source database:
- BiGG G3PAT181_1 (Glycerol-3-phosphate: acyl-coa acyltransferase (18:1(11Z))): 1-octadec-11-enoyl-sn-glycerol 3-phosphate + Coenzyme A = Glycerol 3-phosphate + (11Z)-octadecenoyl-coa
